Fas/FasL regulating mROS and IFNG production after IL-12/IL-18 stimulation
Mitochondrial reactive oxygen is critical for IL-12/IL-18-induced IFN-γ production by CD4+ T cells and is regulated by Fas/FasL signaling. Gorjana Rackov, et al. Cell Death Dis. 2022 Jun;13(6):531. PMC9170726, F8

Left, IL-12/IL-18 stimulation triggers mitochondria activation and mROS production, which activate the pathway leading to IFN-γ expression. Fas/FasL interaction leads to cytochrome C release, which controls mitochondrial activity and mROS production [] and, consequently, IFN-γ. Caspase-3 is located outside of mitochondria [], but there is no apoptosis induction in response to IL-12/IL-18. Right, In absence of Fas, cytochrome C is retained in mitochondria and mROS production is increased. Fas deficiency provokes caspase-3 translocation to mitochondria after IL-12/IL-18 stimulation, which might further increase mROS production []. Overall, increased mROS production results in IFN-γ hyperproduction in absence of Fas/FasL interaction.

Possible Homo sapiens genes, matched automatically to the figure's text: FAS, MROS, STAT4
